Automatic matches of the figure's words to Homo sapiens gene names (unchecked): SAV1, MST1, RAP2A, RAP2C, RAP2B, MAP4K3, MAP4K5, MAP4K4, MAP4K1, MAP4K2, FOXO1, FOXO3, F3, MOB1A, MOB1B, IRF3, LATS1, LATS2, TEAD1, TEAD2, TEAD4, TEAD3
Automatic matches of the figure's words to Mus musculus gene names (unchecked): Sav1, Mst1, Rap2a, Rap2c, Rap2b, Map4k3, Map4k5, Map4k4, Map4k1, Map4k2, Foxo1, Foxo3, F3, Mob1a, Mob1b, Irf3, Lats1, Lats2, ap, Tead1, Tead2, Tead4, Tead3

Caption: Canonical and alternative Hippo pathways. The heart of the Hippo pathway consists of the kinase module (indicated in red) and the transcriptional module (indicated in blue). The kinase module includes 11 kinases, namely mammalian STE20-like protein kinases (MST1/2), mitogen-activated protein kinase kinase kinase kinases (MAP4K1-7), and large tumor suppressor kinases (LATS1/2), as well as their activating adaptor proteins, salvador family WW domain-containing protein 1 (SAV1), Ras-related proteins (RAP2A/B/C), and MOB kinase activators (MOB1A/B). The transcriptional module includes the transcriptional co-activators, namely, yes-associated protein (YAP) and transcriptional co-activator with PDZ-binding motif (TAZ), and in addition, the transcription factors TEA domain family members (TEAD1–4). When the upstream signals are integrated to activate the Hippo pathway, LATS1/2 kinases phosphorylate and inhibit YAP/TAZ. Phosphorylation of YAP/TAZ promotes their proteasomal degradation or cytoplasmic retention via 14-3-3 binding. In contrast, when the kinase module is inactivated (the Hippo pathway is inactivated), hypophosphorylated YAP/TAZ translocate into the nucleus wherein they bind to TEAD1–4 and thus induce proliferative and anti-apoptotic gene transcription. In this review, we define the signaling that specifically regulates LATS1/2 kinase activity and/or YAP/TAZ transcriptional activity as the “canonical” Hippo pathway. The other signaling cascades that involve MST1/2 but do not regulate LATS1/2 kinases or YAP/TAZ are defined as the “alternative” Hippo pathway. MST1/2 have been shown to modulate a number of proteins, including nuclear Dbf2-related kinases (NDR1/2, also known as STK38/STK38L), forkhead box O (FOXO1/3), protein kinase C alpha (PKCα), and interferon regulatory factor 3 (IRF3) in the regulation of immune system.
Paper: Hippo Pathway in Mammalian Adaptive Immune System. Takayoshi Yamauchi, et al. Cells. 2019 May;8(5):398. PMC6563119, F1
Pathway figure: Canonical and alternative Hippo pathways
